Novobiocin biosynthesis in Saccharomyces cerevisiae S288C
Subsystem of Dikicioglu2018 - Genome-scale metabolic model of Saccharomyces cerevisiae including comprehensive iron metabolism network (BioModels MODEL1709260000), a genome-scale metabolic model of Saccharomyces cerevisiae S288C. It holds 3 reactions and 3 genes.
The model assigns no subsystems; reactions are grouped by the KEGG pathway of their KEGG reaction, so a group may be only a fragment of its pathway.

1. tyrosine transaminase (r_1063)
   3-(4-hydroxyphenyl)pyruvate + L-glutamate <=> 2-oxoglutarate + L-tyrosine  (cytoplasm)
   Genes: ARO8 [YGL202W]
   Evidence: PMID 9491082, 9491083
   KEGG R00734

2. tyrosine transaminase (r_2119)
   3-(4-hydroxyphenyl)pyruvate + L-alanine <=> pyruvate + L-tyrosine  (cytoplasm)
   Genes: ARO9 [YHR137W]
   Evidence: PMID 9491082, 9491083
   KEGG R00734

3. tyrosine transaminase (r_1065)
   3-(4-hydroxyphenyl)pyruvate + L-glutamate => 2-oxoglutarate + L-tyrosine  (peroxisome)
   Genes: AAT2 [YLR027C]
   KEGG R00734